Automatic matches of the figure's words to Homo sapiens gene names (unchecked): MAPK3, MAPK1, MAPK14, MAPK8, MAPK11, MAPK13, MAPK12, MAPK9, MAPK10, MAK

Caption: The MAPKs signaling pathway is affected by LIPUS through AT1 and caveolin-1 to mediate inflammation. The phosphorylation of ERK is induced by LIUPS through AT 1, and this increases the expression of inflammatory cytokines. However, the activation of caveolin-1 induced by LIPUS can suppress the expression of inflammatory kinases through MAPKs. LIPUS, low intensity pulsed ultrasound; AT 1, angiotensin type 1; MAPKs, mitogen-activated protein kinases; ERK ½, extracellular signal-regulated kinase.
Paper: Review on experimental study and clinical application of low-intensity pulsed ultrasound in inflammation. Maosheng Xu, et al. Quant Imaging Med Surg. 2021 Jan;11(1):443-462. PMC7719927, Figure 3
Pathway figure: MAPKs signaling pathway is affected by LIPUS through AT1 and caveolin-1 to mediate inflammation
